Pathway: NAD(+) biosynthesis
Organism: Burkholderia pseudomallei (strain K96243)

Class: Cofactor biosynthesis

Sub-pathway: NAD(+) from deamido-NAD(+) (ammonia route)
Step 1 of 1: NH(3)-dependent NAD(+) synthetase, gene nadE (BPSS1482), UniProt Q63K83, EC 6.3.1.5
  deamido-NAD(+) + NH4(+) + ATP = AMP + diphosphate + NAD(+) + H(+) [RHEA:21188]
  Evidence for the pathway: by sequence model

Sub-pathway: iminoaspartate from L-aspartate (dehydrogenase route)
Step 1 of 1: L-aspartate dehydrogenase, gene nadX (BPSS0903), UniProt Q63LV9, EC 1.4.1.21
  L-aspartate + NADP(+) + H2O = oxaloacetate + NH4(+) + NADPH + H(+) [RHEA:11784]
  L-aspartate + NAD(+) + H2O = oxaloacetate + NH4(+) + NADH + H(+) [RHEA:11788]
  Function: Specifically catalyzes the NAD or NADP-dependent dehydrogenation of L-aspartate to iminoaspartate.
  Evidence for the pathway: by sequence model

Sub-pathway: nicotinate D-ribonucleotide from nicotinate
Step 1 of 1: Nicotinate phosphoribosyltransferase, gene pncB (BPSL2462), UniProt Q63S63, EC 6.3.4.21
  5-phospho-alpha-D-ribose 1-diphosphate + nicotinate + ATP + H2O = nicotinate beta-D-ribonucleotide + ADP + phosphate + diphosphate [RHEA:36163]
  Function: Catalyzes the synthesis of beta-nicotinate D-ribonucleotide from nicotinate and 5-phospho-D-ribose 1-phosphate at the expense of ATP.
  Evidence for the pathway: by sequence model

Sub-pathway: quinolinate from L-kynurenine
Step 2 of 3: Kynureninase, gene kynU (BPSL0847), UniProt Q63WP4, EC 3.7.1.3
  L-kynurenine + H2O = anthranilate + L-alanine + H(+) [RHEA:16813]
  3-hydroxy-L-kynurenine + H2O = 3-hydroxyanthranilate + L-alanine + H(+) [RHEA:25143]
  Cofactors: pyridoxal 5'-phosphate
  Evidence for the pathway: by sequence model

Sub-pathway: quinolinate from iminoaspartate
Step 1 of 1: Quinolinate synthase, gene nadA (BPSL0912), UniProt Q63WH7, EC 2.5.1.72
  iminosuccinate + dihydroxyacetone phosphate => quinolinate + phosphate + 2 H2O + H(+) [RHEA:25888]
  Cofactors: [4Fe-4S] cluster
  Location: Cytoplasm
  Function: Catalyzes the condensation of iminoaspartate with dihydroxyacetone phosphate to form quinolinate.
  Evidence for the pathway: by sequence model
